Organism: Aspergillus fumigatus (strain ATCC MYA-4609 / CBS 101355 / FGSC A1100 / Af293) (Neosartorya fumigata)

Member: 3-ketodihydrosphingosine reductase ksrA, gene ksrA, UniProt Q4WSZ0, EC 1.1.1.102
  3-oxosphinganine + NADPH + H(+) => sphinganine + NADP(+) [RHEA:22640] PMID:16431155
  Location: Endoplasmic reticulum membrane; Multi-pass membrane protein
  Function: Catalyzes the reduction of 3'-oxosphinganine (3-ketodihydrosphingosine/KDS) to sphinganine (dihydrosphingosine/DHS), the second step of de novo sphingolipid biosynthesis.
  Evidence for the pathway: curator inference

Pathway: sphingolipid metabolism (lipid metabolism) in Aspergillus fumigatus (strain ATCC MYA-4609 / CBS 101355 / FGSC A1100 / Af293) (Neosartorya fumigata).
